Transport systems of one family in the Transporter Classification Database (α-Type Channels).

The pore-forming tail tip protein Pb2
Example: Pb2 of phage T5 (Q7Y5E2) [Virus]
Substrates: ion, deoxyribonucleic acid
Protein: D18-19 (Q7Y5E2) - Tape measure protein pb2 precursor - Escherichia phage T5 (Enterobacteria phage T5) - 1 TMS - Membrane / Multi-pass membrane protein

The entry described above is The Pore-forming Tail Tip pb2 Protein of Phage T5 (T5-pb2) Family (TC 1.A.44).